branched-chain-amino-acid transaminase (EC 2.6.1.42): catalytic mechanism

Branched-chain amino acid aminotransferase is involved in the biosynthesis of hydrophobic amino acids ie leucine, isoleucine, valine. The enzyme reversibly catalyses the transfer of the amino group of a hydrophobic amino acide to 2-oxoglutarate to form a 2-oxo acid and a glutamate. This enzyme is a pyridoxal 5'-phosphate-dependent enzyme.
Reference protein: Branched-chain-amino-acid aminotransferase, ilvE (P0AB80) of Escherichia coli (strain K12)
Reaction: L-leucine zwitterion (CHEBI:57427) + 2-oxoglutarate(2-) (CHEBI:16810) => 4-methyl-2-oxopentanoate (CHEBI:17865) + L-glutamate(1-) (CHEBI:29985)

Catalytic residues:
- Lys160 (Lys159 in PDB 1iyd chain A, CATH 3.20.10.10): proton shuttle (general acid/base)

Mechanism proposal 1 (rating 3 of 3): The mechanism of branched-chain amino acid aminotransferase has a double substrate recognition component for the reversibility of this enzyme. The substrate approaches, and the C4' of PLP, activated by protonation of the Schiff base, is nucleophilically attacked by the substrate alpha-amino group and through the tetrahedral intermediate a new Schiff base is formed, with release of Lys 159 by protonation with the substrate. Lys 159 makes a hydrogen bond to the O3' of PLP to lower the free energy of the transition states. This Lys also facilitates proton transfer to the C-alpha atom of the substrate and the C4' of the cofactor. The deprotonated Lys 159 abstracts a proton from the substrate to yield the quinonoid intermediate. After this alpha-proton elimination, Lys 159 adds a proton to the C4' atom of the quinonoid intermediate to yield the ketimine intermediate. The ketimine intermediate is hydrolysed using Lys 159 to activate the water as a general base catalyst to yield 2-oxoglutarate and PMP.
Step 1. 
References: Crystal Structures of Branched-Chain Amino Acid Aminotransferase Complexed with Glutamate and Glutarate: True Reaction Intermediate and Double Substrate Recognition of the Enzyme†,‡ (PMID:12667063)
